Proposed outline pathway for muraymycin biosynthesis based on the analysis of the biosynthetic gene cluster by Chen, Deng et al
Muraymycin nucleoside-peptide antibiotics: uridine-derived natural products as lead structures for the development of novel antibacterial agents. Daniel Wiegmann, et al. Beilstein J Org Chem. 2016;12:769-795. PMC4902027, SF10

Proposed outline pathway for muraymycin biosynthesis based on the analysis of the biosynthetic gene cluster by Chen, Deng et al. []. MTA = 5'-deoxy-5'-(methylthio)adenosine.
